Subunit: CHCHD4
Organism: Homo sapiens

Complexes listed under this subunit:
CHCHD4 x2 [PDB; PDB:8vgy]
COX17, CHCHD4 [PDB; PDB:2l0y]
AIFM1 x2, CHCHD4 x2 [PDB, hu.MAP2; PDB:9gqz]